# Xylulokinase (Zgc:64119, xylb, UniProt Q7T342)

Organism: not recorded

## Reactions catalysed
Adenosine triphosphate + D-Xylulose <=> Adenosine diphosphate + Xylulose 5-phosphate